Type: protein
Organism: Homo sapiens

Curated causal relations that act on it:
- CDC14A (Dual specificity protein phosphatase CDC14A) up-regulates the activity of [this protein] by dephosphorylation at Ser157 (LQKAGKLsPVKVQPK).
  Evidence (PMID 18574241; Homo sapiens): IRP2 Ser-157 is phosphorylated by Cdk1/cyclin B1 during G(2)/M and is dephosphorylated during mitotic exit by the phosphatase Cdc14A. Ser-157 phosphorylation during G(2)/M reduces IRP2 RNA-binding activity and increases ferritin synthesis, whereas Ser-157 dephosphorylation during mitotic exit restores IRP2 RNA-binding activity and represses ferritin synthesis.
- FBXL5 (F-box/LRR-repeat protein 5) destabilizes [this protein] by binding.
  Evidence (PMID 19762596; Homo sapiens, HEK-293 cell): We found that a SKP1-CUL1-FBXL5 ubiquitin ligase protein complex associates with and promotes the iron-dependent ubiquitination and degradation of IRP2. The F-box substrate adaptor protein FBXL5 was degraded upon iron and oxygen depletion in a process that required an iron-binding hemerythrin-like domain in its N terminus.
- CDK1 (Cyclin-dependent kinase 1) down-regulates [this protein] by phosphorylation at Ser157 (LQKAGKLsPVKVQPK); acting in CyclinB/CDK1.
  Evidence (PMID 18574241; Homo sapiens): Irp2 ser-157 is phosphorylated by cdk1/cyclin b1 during g(2)/m / ser-157 phosphorylation during g(2)/m reduces irp2 rna-binding activity
- CyclinB/CDK1 (complex: CDK1, CCNB1) down-regulates [this protein] by phosphorylation at Ser157 (LQKAGKLsPVKVQPK).
  Evidence (PMID 18574241; Homo sapiens): Irp2 ser-157 is phosphorylated by cdk1/cyclin b1 during g(2)/m / ser-157 phosphorylation during g(2)/m reduces irp2 rna-binding activity
- VHL (von Hippel-Lindau disease tumor suppressor) destabilizes [this protein] by ubiquitination.
  Evidence (PMID 15777842; Homo sapiens, RCC 786-O cell): We show here that IRP2 can interact with pVHL in co-transfection/co-immunoprecipitation assays. Furthermore, pVHL is able to promote the ubiquitination and the decay of transfected IRP2.

Regulated entity: IREB2
Identifier: P48200
Protein name: Iron-responsive element-binding protein 2